RHEA:43860: 1-(4Z,7Z,10Z,13Z,16Z,19Z-docosahexaenoyl)-sn-glycero-3-phosphocholine(in) + Na(+)(in) = 1-(4Z,7Z,10Z,13Z,16Z,19Z-docosahexaenoyl)-sn-glycero-3-phosphocholine(out) + Na(+)(out)

Left side:
- 1-(4Z,7Z,10Z,13Z,16Z,19Z-docosahexaenoyl)-sn-glycero-3-phosphocholine (inside): CHEBI:73873; formula C30H50NO7P, charge 0; SMILES CC/C=C\C/C=C\C/C=C\C/C=C\C/C=C\C/C=C\CCC(=O)OC[C@@H](O)COP(=O)([O-])OCC[N+](C)(C)C
- Na(+) [sodium(1+)] (inside): CHEBI:29101; formula Na, charge 1; SMILES [Na+]
Right side:
- 1-(4Z,7Z,10Z,13Z,16Z,19Z-docosahexaenoyl)-sn-glycero-3-phosphocholine (outside): CHEBI:73873; formula C30H50NO7P, charge 0; SMILES CC/C=C\C/C=C\C/C=C\C/C=C\C/C=C\C/C=C\CCC(=O)OC[C@@H](O)COP(=O)([O-])OCC[N+](C)(C)C
- Na(+) [sodium(1+)] (outside): CHEBI:29101; formula Na, charge 1; SMILES [Na+]
Reaction SMILES (left to right): CC/C=C\C/C=C\C/C=C\C/C=C\C/C=C\C/C=C\CCC(=O)OC[C@@H](O)COP(=O)([O-])OCC[N+](C)(C)C.[Na+]>>CC/C=C\C/C=C\C/C=C\C/C=C\C/C=C\C/C=C\CCC(=O)OC[C@@H](O)COP(=O)([O-])OCC[N+](C)(C)C.[Na+]
Status: approved, transport across a membrane, chemically balanced.
Specific form of: a 1-acyl-sn-glycero-3-phosphocholine(in) + Na(+)(in) = a 1-acyl-sn-glycero-3-phosphocholine(out) + Na(+)(out) (RHEA:44376)

Enzymes curated in Swiss-Prot (6 proteins, 5 organisms):
- Homo sapiens (Human): MFSD2A, Sodium-dependent lysophosphatidylcholine symporter 1 (Q8NA29; experimental; PMID:24828040)
- Mus musculus (Mouse): Mfsd2a, Sodium-dependent lysophosphatidylcholine symporter 1 (Q9DA75; experimental; PMID:24828040)
- Danio rerio (Zebrafish) (Brachydanio rerio): mfsd2aa, Sodium-dependent lysophosphatidylcholine symporter 1-A (Q5U3U7; by similarity); mfsd2ab, Sodium-dependent lysophosphatidylcholine symporter 1-B (Q6DEJ6; by similarity)
- Gallus gallus (Chicken): MFSD2A, Sodium-dependent lysophosphatidylcholine symporter 1 (F1NCD6; by similarity)
- Xenopus tropicalis (Western clawed frog) (Silurana tropicalis): mfsd2a, Sodium-dependent lysophosphatidylcholine symporter 1 (Q0IHM1; by similarity)

Literature: PMID:24828044
